# 6,7-dimethyl-8-ribityllumazine synthase (gene RIBH, UniProt A7H4Z4, HMDBP13889); also called DMRL synthase, LS, Lumazine synthase

Organism: Campylobacter jejuni subsp. doylei 269.97
EC: 2.5.1.78
Specific function: Catalyzes the formation of 6,7-dimethyl-8-ribityllumazine by condensation of 5-amino-6-(D-ribitylamino)uracil with 3,4-dihydroxy-2-butanone 4-phosphate. This is the penultimate step in the biosynthesis of riboflavin.
Domains: DMRL_synthase (PF00885)

## Pathways
Biosynthesis of cofactors (map01240); Biosynthesis of secondary metabolites (map01110); riboflavin biosynthesis; Riboflavin metabolism (map00740)

## Associated metabolites
Lumazine

## Gene Ontology
Biological process: riboflavin biosynthetic process
Cellular component: riboflavin synthase complex
Molecular function: 6,7-dimethyl-8-ribityllumazine synthase activity